Pathway figure: Impact of DNA testing on management of patients with colorectal cancer
Paper: The impact of DNA testing on management of patients with colorectal cancer. James R. Howe. Ann Gastroenterol Surg. 2022 Jan;6(1):17-28. PMC8786701, F3
Candidate Homo sapiens genes, from OCR of the figure and alias matching: EGF, EGFR, MTOR, PTEN

Caption: Key pathways in colorectal carcinogenesis. Epithelial growth factor (EGF) binds to the epithelial growth factor receptor (EGFR), which activates the Jak/STAT, Ras/Raf/Mek/Erk, and PI3K/Akt/mTOR pathways. Antibodies targeting EGFR include cetuximab and panitumumab. Vascular endothelial growth factor (VEGF) binds to the vascular endothelial growth factor receptor (VEGFR) which activates the PI3K/Akt/mTOR pathway. Bevacizumab is an antibody that targets VEGF itself, and ramucirumab targets the receptor VEGFR‐2
